Ortholog: barbiturase
KEGG ortholog K19794
Symbol: bar
EC: 3.5.2.1

Reactions catalysed
Barbiturate + H2O <=> 3-Oxo-3-ureidopropanoate (R02139)
5-Methylbarbiturate + H2O <=> 3-Oxo-3-ureidoisobutyrate (R10777)

Pathways
Pyrimidine metabolism (map00240)
Metabolic pathways (map01100)

Functional classification
Enzymes > 3. Hydrolases > 3.5  Acting on carbon-nitrogen bonds, other than peptide bonds > 3.5.2  In cyclic amides > 3.5.2.1  barbiturase

Cross-references
GO: 0047694

References
Soong CL et al. Barbiturase, a novel zinc-containing amidohydrolase involved in oxidative pyrimidine metabolism. J Biol Chem 277:7051-8 (2002) doi:10.1074/jbc.M110784200
